SBML model, repository biomodels-net/path2models: mRNA surveillance pathway

Organism: Homo sapiens
Annotated as: KEGG hsa03015, GO:0071028

Model of “mRNA surveillance pathway” in “Homo sapiens (human)”
The mRNA surveillance pathway is a quality control mechanism that detects and degrades abnormal mRNAs. These pathways include nonsense-mediated mRNA decay (NMD), nonstop mRNA decay (NSD), and no-go decay (NGD). NMD is a mechanism that eliminates mRNAs containing premature translation-termination codons (PTCs). In vertebrates, PTCs trigger efficient NMD when located upstream of an exon junction complex (EJC). Upf3, together with Upf1 and Upf2, may signal the presence of the PTC to the 5'end of the transcript, resulting in decapping and rapid exonucleolytic digestion of the mRNA. In the NSD pathway, which targets mRNAs lacking termination codons, the ribosome is believed to translate through the 3' untranslated region and stall at the end of the poly(A) tail. NSD involves an eRF3-like protein, Ski7p, which is hypothesized to bind the empty A site of the ribosome and recruit the exosome to degrade the mRNA from the 3' end. NGD targets mRNAs with stalls in translation elongation for endonucleolytic cleavage in a process involving the Dom34 and Hbs1 proteins.
Original Entry
KGML comment: “Creation date: Feb 21, 2011 17:31:24 +0900 (GMT+09:00)”
KGML version was: 0.71

Compartments: mRNA surveillance pathway (size 1)

Species
- Spliceosome: symbol qual_Spliceosome; KEGG hsa03040; GO:0005681. Original Kegg Entry Spliceosome - Homo sapiens (human)
- RBM8A: symbol qual_RBM8A; KEGG hsa:9939; GeneID 9939; OMIM:605313; Ensembl ENSG00000131795; UniProt Q9Y5S9 RBM8A; hgnc HGNC:9905. Original Kegg Entry Description for “RBM8A, BOV-1A, BOV-1B, BOV-1C, MDS014, RBM8, RBM8B, Y14, ZNRP, ZRNP1”: RNA binding motif protein 8A
- MAGOH: symbol qual_MAGOH; KEGG hsa:4116; KEGG hsa:55110; GeneID 4116; GeneID 55110; OMIM:602603; Ensembl ENSG00000162385; Ensembl ENSG00000111196; UniProt P61326 MAGOH. Original Kegg Entry Description for “MAGOH, MAGOH1, MAGOHA”: mago-nashi homolog, proliferation-associated (Drosophila) Description for “MAGOHB, FLJ10292, MGN2, mago, magoh”: mago-nashi homolog B (Drosophila)
- EIF4A3: symbol qual_EIF4A3; KEGG hsa:9775; GeneID 9775; OMIM:608546; Ensembl ENSG00000141543; UniProt P38919 EIF4A3; hgnc HGNC:18683; EC 3.6.4.13. Original Kegg Entry Description for “EIF4A3, DDX48, DKFZp686O16189, KIAA0111, MGC10862, NMP265, NUK34, eIF4AIII”: eukaryotic translation initiation factor 4A3 (EC:3.6.4.13)
- CASC3: symbol qual_CASC3; KEGG hsa:22794; GeneID 22794; OMIM:606504; Ensembl ENSG00000108349; UniProt O15234 CASC3; hgnc HGNC:17040. Original Kegg Entry Description for “CASC3, BTZ, MLN51”: cancer susceptibility candidate 3
- ACIN1: symbol qual_ACIN1; KEGG hsa:22985; GeneID 22985; OMIM:604562; Ensembl ENSG00000100813; UniProt Q9UKV3 ACIN1; UniProt B2RTT4 ACIN1; UniProt B4DQZ7; hgnc HGNC:17066. Original Kegg Entry Description for “ACIN1, ACINUS, ACN, DKFZp667N107, KIAA0670, fSAP152”: apoptotic chromatin condensation inducer 1
- RNPS1: symbol qual_RNPS1; KEGG hsa:10921; GeneID 10921; OMIM:606447; Ensembl ENSG00000205937; UniProt Q15287 RNPS1; UniProt D3DU92; hgnc HGNC:10080. Original Kegg Entry Description for “RNPS1, E5.1, MGC117332”: RNA binding protein S1, serine-rich domain
- SAP18: symbol qual_SAP18; KEGG hsa:10284; GeneID 10284; OMIM:602949; Ensembl ENSG00000150459; UniProt O00422 SAP18; hgnc HGNC:10530. Original Kegg Entry Description for “SAP18, 2HOR0202, MGC27131, SAP18P”: Sin3A-associated protein, 18kDa
- SRRM1: symbol qual_SRRM1; KEGG hsa:10250; GeneID 10250; OMIM:605975; Ensembl ENSG00000133226; UniProt Q8IYB3 SRRM1; hgnc HGNC:16638. Original Kegg Entry Description for “SRRM1, 160-KD, MGC39488, POP101, SRM160”: serine/arginine repetitive matrix 1
- NXF: symbol qual_NXF; KEGG hsa:10482; KEGG hsa:55998; KEGG hsa:56000; KEGG hsa:56001; KEGG hsa:728343; GeneID 10482; GeneID 55998; GeneID 56000. Original Kegg Entry Description for “NXF1, DKFZp667O0311, MEX67, TAP”: nuclear RNA export factor 1 Description for “NXF5”: nuclear RNA export factor 5 Description for “NXF3”: nuclear RNA export factor 3 Description for “NXF2, CT39, FLJ20416, NXF2B, TAPL-2”: nuclear RNA export factor 2 Description for “NXF2B, DKFZp686N2036, FLJ20416, FLJ54838, FLJ98203, NXF2, bA353J17.1”: nuclear RNA export factor 2B
- PNN: symbol qual_PNN; KEGG hsa:5411; GeneID 5411; OMIM:603154; Ensembl ENSG00000100941; UniProt Q9H307 PNN; hgnc HGNC:9162. Original Kegg Entry Description for “PNN, DRS, DRSP, SDK3, memA”: pinin, desmosome associated protein
- THOC4: symbol qual_THOC4; KEGG hsa:10189; GeneID 10189; OMIM:604171; Ensembl ENSG00000183684; UniProt Q86V81 ALYREF; UniProt E9PB61; hgnc HGNC:19071. Original Kegg Entry Description for “THOC4, ALY, ALY/REF, BEF, REF, ALYREF”: THO complex 4
- NXT: symbol qual_NXT; KEGG hsa:29107; KEGG hsa:55916; GeneID 29107; GeneID 55916; OMIM:605811; OMIM:300320; Ensembl ENSG00000132661; Ensembl ENSG00000101888. Original Kegg Entry Description for “NXT1, MTR2, P15”: NTF2-like export factor 1 Description for “NXT2, P15-2”: nuclear transport factor 2-like export factor 2
- NCBP1: symbol qual_NCBP1; KEGG hsa:4686; GeneID 4686; OMIM:600469; Ensembl ENSG00000136937; UniProt Q09161 NCBP1; hgnc HGNC:7658. Original Kegg Entry Description for “NCBP1, CBP80, MGC2087, NCBP, Sto1”: nuclear cap binding protein subunit 1, 80kDa
- UPF3: symbol qual_UPF3; KEGG hsa:65109; KEGG hsa:65110; GeneID 65109; GeneID 65110; OMIM:300298; OMIM:605530; Ensembl ENSG00000125351; Ensembl ENSG00000169062. Original Kegg Entry Description for “UPF3B, HUPF3B, MRXS14, RENT3B, UPF3X”: UPF3 regulator of nonsense transcripts homolog B (yeast) Description for “UPF3A, FLJ35267, FLJ57970, HUPF3A, RENT3A, UPF3”: UPF3 regulator of nonsense transcripts homolog A (yeast)
- DDX39B: symbol qual_DDX39B; KEGG hsa:7919; GeneID 7919; OMIM:142560; Ensembl ENSG00000198563; UniProt Q13838 DDX39B; hgnc HGNC:13917; EC 3.6.4.13. Original Kegg Entry Description for “DDX39B, BAT1, D6S81E, UAP56”: DEAD (Asp-Glu-Ala-Asp) box polypeptide 39B (EC:3.6.4.13)
- WIBG: symbol qual_WIBG; KEGG hsa:84305; GeneID 84305; Ensembl ENSG00000170473; UniProt Q9BRP8 PYM1; hgnc HGNC:30258. Original Kegg Entry Description for “WIBG, MGC13064, PYM”: within bgcn homolog (Drosophila)
- UPF1: symbol qual_UPF1; KEGG hsa:5976; GeneID 5976; OMIM:601430; Ensembl ENSG00000005007; UniProt Q92900 UPF1; hgnc HGNC:9962; EC 3.6.4.-. Original Kegg Entry Description for “UPF1, FLJ43809, FLJ46894, HUPF1, KIAA0221, NORF1, RENT1, pNORF1, smg-2”: UPF1 regulator of nonsense transcripts homolog (yeast)
- UPF2: symbol qual_UPF2; KEGG hsa:26019; GeneID 26019; OMIM:605529; Ensembl ENSG00000151461; UniProt Q9HAU5 UPF2; hgnc HGNC:17854. Original Kegg Entry Description for “UPF2, DKFZp434D222, HUPF2, KIAA1408, MGC138834, MGC138835, RENT2, smg-3”: UPF2 regulator of nonsense transcripts homolog (yeast)
- SMG1: symbol qual_SMG1; KEGG hsa:23049; GeneID 23049; OMIM:607032; Ensembl ENSG00000157106; UniProt Q96Q15 SMG1; hgnc HGNC:30045; EC 2.7.11.1. Original Kegg Entry Description for “SMG1, 61E3.4, ATX, KIAA0421, LIP”: smg-1 homolog, phosphatidylinositol 3-kinase-related kinase (C. elegans) (EC:2.7.11.1)
- SMG5: symbol qual_SMG5; KEGG hsa:23381; GeneID 23381; OMIM:610962; Ensembl ENSG00000198952; UniProt Q9UPR3 SMG5; hgnc HGNC:24644. Original Kegg Entry Description for “SMG5, EST1B, FLJ12287, FLJ34864, KIAA1089, LPTS-RP1, LPTSRP1, SMG-5”: smg-5 homolog, nonsense mediated mRNA decay factor (C. elegans)
- SMG7: symbol qual_SMG7; KEGG hsa:9887; GeneID 9887; OMIM:610964; Ensembl ENSG00000116698; UniProt Q92540 SMG7; UniProt B4DRB2 SMG7; UniProt E9PCI0 SMG7; UniProt Q6TV06. Original Kegg Entry Description for “SMG7, C1orf16, EST1C, FLJ23717, KIAA0250, SGA56M”: smg-7 homolog, nonsense mediated mRNA decay factor (C. elegans) (EC:2.7.11.1)
- SMG6: symbol qual_SMG6; KEGG hsa:23293; GeneID 23293; OMIM:610963; Ensembl ENSG00000070366; UniProt Q86US8 SMG6; hgnc HGNC:17809; EC 3.1.-.-. Original Kegg Entry Description for “SMG6, C17orf31, EST1A, KIAA0732, SMG-6”: smg-6 homolog, nonsense mediated mRNA decay factor (C. elegans) (EC:3.1.-.-)
- ETF1: symbol qual_ETF1; KEGG hsa:2107; GeneID 2107; OMIM:600285; Ensembl ENSG00000120705; UniProt P62495 ETF1; UniProt Q96CG1 ETF1; hgnc HGNC:3477. Original Kegg Entry Description for “ETF1, D5S1995, ERF, ERF1, MGC111066, RF1, SUP45L1, TB3-1”: eukaryotic translation termination factor 1
- GSPT: symbol qual_GSPT; KEGG hsa:23708; KEGG hsa:2935; GeneID 23708; GeneID 2935; OMIM:300418; OMIM:139259; Ensembl ENSG00000189369; Ensembl ENSG00000103342. Original Kegg Entry Description for “GSPT2, ERF3B, FLJ10441, GST2”: G1 to S phase transition 2 Description for “GSPT1, 551G9.2, ETF3A, FLJ38048, FLJ39067, GST1, eRF3a”: G1 to S phase transition 1
- RNA transport: symbol qual_RNA_transport; KEGG hsa03013; GO:0050658. Original Kegg Entry RNA transport - Homo sapiens (human)
- RNGTT: symbol qual_RNGTT; KEGG hsa:8732; GeneID 8732; OMIM:603512; Ensembl ENSG00000111880; UniProt O60942 RNGTT; hgnc HGNC:10073; EC 2.7.7.50; EC 3.1.3.33. Original Kegg Entry Description for “RNGTT, CAP1A, DKFZp686J2031, HCE, HCE1, hCAP”: RNA guanylyltransferase and 5'-phosphatase (EC:2.7.7.50 3.1.3.33)
- RNMT: symbol qual_RNMT; KEGG hsa:8731; GeneID 8731; OMIM:603514; Ensembl ENSG00000101654; UniProt O43148 RNMT; hgnc HGNC:10075; EC 2.1.1.56. Original Kegg Entry Description for “RNMT, DKFZp686H1252, KIAA0398, MET, RG7MT1, hCMT1c”: RNA (guanine-7-) methyltransferase (EC:2.1.1.56)
- NUDT21: symbol qual_NUDT21; KEGG hsa:11051; GeneID 11051; OMIM:604978; Ensembl ENSG00000167005; UniProt O43809 NUDT21; hgnc HGNC:13870. Original Kegg Entry Description for “NUDT21, CFIM25, CPSF5, DKFZp686H1588”: nudix (nucleoside diphosphate linked moiety X)-type motif 21
- PAPOL: symbol qual_PAPOL; KEGG hsa:10914; KEGG hsa:56903; KEGG hsa:64895; GeneID 10914; GeneID 56903; GeneID 64895; OMIM:605553; OMIM:607436. Original Kegg Entry Description for “PAPOLA, MGC5378, PAP”: poly(A) polymerase alpha (EC:2.7.7.19) Description for “PAPOLB, PAPT, TPAP”: poly(A) polymerase beta (testis specific) (EC:2.7.7.19) Description for “PAPOLG, FLJ11805, FLJ12972, FLJ13482, FLJ14187, MGC133307, MGC133308”: poly(A) polymerase gamma (EC:2.7.7.19)
- PCF11: symbol qual_PCF11; KEGG hsa:51585; GeneID 51585; OMIM:608876; Ensembl ENSG00000165494; UniProt O94913 PCF11; hgnc HGNC:30097. Original Kegg Entry Description for “PCF11, KIAA0824”: PCF11, cleavage and polyadenylation factor subunit, homolog (S. cerevisiae)
- CLP1: symbol qual_CLP1; KEGG hsa:10978; GeneID 10978; OMIM:608757; Ensembl ENSG00000172409; UniProt Q92989 CLP1; hgnc HGNC:16999; EC 2.7.1.78. Original Kegg Entry Description for “CLP1, HEAB, hClp1”: CLP1, cleavage and polyadenylation factor I subunit, homolog (S. cerevisiae) (EC:2.7.1.78)
- CPSF: symbol qual_CPSF; KEGG hsa:11052; KEGG hsa:79869; GeneID 11052; GeneID 79869; OMIM:604979; Ensembl ENSG00000111605; Ensembl ENSG00000149532; UniProt Q16630 CPSF6. Original Kegg Entry Description for “CPSF6, CFIM, CFIM68, HPBRII-4, HPBRII-7”: cleavage and polyadenylation specific factor 6, 68kDa Description for “CPSF7, CFIm59, FLJ12529, FLJ39024, MGC9315”: cleavage and polyadenylation specific factor 7, 59kDa
- FIP1L1: symbol qual_FIP1L1; KEGG hsa:81608; GeneID 81608; OMIM:607686; Ensembl ENSG00000145216; UniProt Q6UN15 FIP1L1; UniProt B4DIR3 FIP1L1; UniProt G3XAD6 FIP1L1; hgnc HGNC:19124. Original Kegg Entry Description for “FIP1L1, DKFZp586K0717, FLJ33619, Rhe, hFip1”: FIP1 like 1 (S. cerevisiae)
- CPSF3: symbol qual_CPSF3; KEGG hsa:51692; GeneID 51692; OMIM:606029; Ensembl ENSG00000119203; UniProt Q9UKF6 CPSF3; hgnc HGNC:2326; EC 3.1.27.-. Original Kegg Entry Description for “CPSF3, CPSF, CPSF-73, CPSF73, YSH1”: cleavage and polyadenylation specific factor 3, 73kDa
- CPSF2: symbol qual_CPSF2; KEGG hsa:53981; GeneID 53981; OMIM:606028; Ensembl ENSG00000165934; UniProt Q9P2I0 CPSF2; hgnc HGNC:2325. Original Kegg Entry Description for “CPSF2, CPSF100, KIAA1367”: cleavage and polyadenylation specific factor 2, 100kDa
- CPSF1: symbol qual_CPSF1; KEGG hsa:29894; GeneID 29894; OMIM:606027; Ensembl ENSG00000071894; UniProt Q10570 CPSF1; hgnc HGNC:2324. Original Kegg Entry Description for “CPSF1, CPSF160, HSU37012, P/cl.18”: cleavage and polyadenylation specific factor 1, 160kDa
- CPSF4: symbol qual_CPSF4; KEGG hsa:10898; GeneID 10898; OMIM:603052; Ensembl ENSG00000160917; UniProt O95639 CPSF4; hgnc HGNC:2327. Original Kegg Entry Description for “CPSF4, CPSF30, NAR, NEB1”: cleavage and polyadenylation specific factor 4, 30kDa
- CSTF1: symbol qual_CSTF1; KEGG hsa:1477; GeneID 1477; OMIM:600369; Ensembl ENSG00000101138; UniProt Q05048 CSTF1; UniProt Q5QPD8 CSTF1; hgnc HGNC:2483. Original Kegg Entry Description for “CSTF1, CstF-50, CstFp50”: cleavage stimulation factor, 3' pre-RNA, subunit 1, 50kDa
- CSTF2: symbol qual_CSTF2; KEGG hsa:1478; KEGG hsa:23283; GeneID 1478; GeneID 23283; OMIM:600368; OMIM:611968; Ensembl ENSG00000101811; Ensembl ENSG00000177613. Original Kegg Entry Description for “CSTF2, CstF-64”: cleavage stimulation factor, 3' pre-RNA, subunit 2, 64kDa Description for “CSTF2T, CstF-64T, DKFZp434C1013, KIAA0689”: cleavage stimulation factor, 3' pre-RNA, subunit 2, 64kDa, tau variant
- CSTF3: symbol qual_CSTF3; KEGG hsa:1479; GeneID 1479; OMIM:600367; Ensembl ENSG00000176102; UniProt Q12996 CSTF3; UniProt Q96QK4 CSTF3; UniProt E9PB40 CSTF3; hgnc HGNC:2485. Original Kegg Entry Description for “CSTF3, CSTF-77, MGC117398, MGC43001, MGC75122”: cleavage stimulation factor, 3' pre-RNA, subunit 3, 77kDa
- SYMPK: symbol qual_SYMPK; KEGG hsa:8189; GeneID 8189; OMIM:602388; Ensembl ENSG00000125755; UniProt Q92797 SYMPK; hgnc HGNC:22935. Original Kegg Entry Description for “SYMPK, FLJ27092, SPK, SYM”: symplekin
- NCBP2: symbol qual_NCBP2; KEGG hsa:22916; GeneID 22916; OMIM:605133; Ensembl ENSG00000114503; UniProt P52298 NCBP2; UniProt E9PAR5 NCBP2; hgnc HGNC:7659. Original Kegg Entry Description for “NCBP2, CBC2, CBP20, NIP1”: nuclear cap binding protein subunit 2, 20kDa
- RNA degradation: symbol qual_RNA_degradation; KEGG hsa03018; GO:0006401. Original Kegg Entry RNA degradation - Homo sapiens (human)
- PABPN1: symbol qual_PABPN1; KEGG hsa:390748; KEGG hsa:8106; GeneID 390748; GeneID 8106; OMIM:602279; Ensembl ENSG00000205022; Ensembl ENSG00000100836; UniProt A6NDY0 PABPN1L. Original Kegg Entry Description for “PABPN1L, PABPNL1, ePABP2”: poly(A) binding protein, nuclear 1-like (cytoplasmic) Description for “PABPN1, OPMD, PAB2, PABII, PABP-2, PABP2”: poly(A) binding protein, nuclear 1
- PABPC: symbol qual_PABPC; KEGG hsa:132430; KEGG hsa:140886; KEGG hsa:26986; KEGG hsa:340529; KEGG hsa:5042; KEGG hsa:645974; KEGG hsa:80336; KEGG hsa:8761. Original Kegg Entry Description for “PABPC4L, DKFZp686J06116”: poly(A) binding protein, cytoplasmic 4-like Description for “PABPC5, FLJ51677, PABP5”: poly(A) binding protein, cytoplasmic 5 Description for “PABPC1, PAB1, PABP, PABP1, PABPC2, PABPL1”: poly(A) binding protein, cytoplasmic 1 Description for “PABPC1L2A, MGC168104, PABPC1L2B, RBM32A”: poly(A) binding protein, cytoplasmic 1-like 2A Description for “PABPC3, PABP3, PABPL3, tPABP”: poly(A) binding protein, cytoplasmic 3 Description for “PABPC1L2B, MGC168104, PABPC1L2A, RBM32B”: poly(A) binding protein, cytoplasmic 1-like 2B Description
- PPP2: symbol qual_PPP2; KEGG hsa:28227; KEGG hsa:55012; KEGG hsa:5515; KEGG hsa:5516; KEGG hsa:5518; KEGG hsa:5519; KEGG hsa:5520; KEGG hsa:5521. Original Kegg Entry Description for “PPP2R3B, FLJ60425, NYREN8, PPP2R3L, PPP2R3LY, PR48”: protein phosphatase 2, regulatory subunit B'', beta Description for “PPP2R3C, C14orf10, FLJ20644, G4-1, G5pr”: protein phosphatase 2, regulatory subunit B'', gamma Description for “PPP2CA, PP2Ac, PP2CA, PP2Calpha, RP-C”: protein phosphatase 2, catalytic subunit, alpha isozyme (EC:3.1.3.16) Description for “PPP2CB, PP2Abeta, PP2CB”: protein phosphatase 2, catalytic subunit, beta isozyme (EC:3.1.3.16) Description for “PPP2R1A, MGC786, PP2A-Aalpha, PP2AAALPHA, PR65A”: protein phosphatase 2, regulatory subuni
- HBS1L: symbol qual_HBS1L; KEGG hsa:10767; GeneID 10767; OMIM:612450; Ensembl ENSG00000112339; UniProt Q9Y450 HBS1L; UniProt D9YZV0; hgnc HGNC:4834. Original Kegg Entry Description for “HBS1L, DKFZp686L13262, EF-1a, ERFS, HBS1, HSPC276”: HBS1-like (S. cerevisiae)
- PELO: symbol qual_PELO; KEGG hsa:53918; GeneID 53918; OMIM:605757; Ensembl ENSG00000152684; UniProt Q9BRX2 PELO; hgnc HGNC:8829. Original Kegg Entry Description for “PELO, PRO1770”: pelota homolog (Drosophila)
- MSI1: symbol qual_MSI1; KEGG hsa:124540; KEGG hsa:26528; KEGG hsa:4440; GeneID 124540; GeneID 26528; GeneID 4440; OMIM:607897; OMIM:607430. Original Kegg Entry Description for “MSI2, FLJ36569, MGC3245, MSI2H”: musashi homolog 2 (Drosophila) Description for “DAZAP1, MGC19907”: DAZ associated protein 1 Description for “MSI1”: musashi homolog 1 (Drosophila)

Logical rules
- NCBP2: 
   inputs: NCBP1 (regulates)
- MAGOH: 
   inputs: RBM8A (regulates)
- CASC3: 
   inputs: RBM8A (regulates)
- EIF4A3: 
   inputs: RBM8A (regulates)
- RNPS1: 
   inputs: ACIN1 (regulates)
- SAP18: 
   inputs: ACIN1 (regulates)
- NXT: 
   inputs: NXF (regulates)
- RNPS1: 
   inputs: PNN (regulates)
- THOC4: 
   inputs: DDX39B (regulates)
- THOC4: 
   inputs: RNPS1 (regulates)
- NXF: 
   inputs: THOC4 (regulates)
- MAGOH: 
   inputs: WIBG (regulates)
- WIBG: 
   inputs: RBM8A (regulates)
- SRRM1: 
   inputs: DDX39B (regulates)
- SRRM1: 
   inputs: RNPS1 (regulates)
- SRRM1: 
   inputs: RBM8A (regulates)
- CSTF1: 
   inputs: SRRM1 (regulates)
- PABPC: 
   inputs: MSI1 (regulates)
- PELO: 
   inputs: HBS1L (regulates)
- CPSF: 
   inputs: NUDT21 (regulates)
- PAPOL: 
   inputs: NUDT21 (regulates)
- CPSF4: 
   inputs: CPSF1 (regulates)
- CPSF2: 
   inputs: CPSF1 (regulates)
- CPSF3: 
   inputs: CPSF2 (regulates)
- FIP1L1: 
   inputs: CPSF4 (regulates)
- CPSF1: 
   inputs: FIP1L1 (regulates)
- PAPOL: 
   inputs: FIP1L1 (regulates)
- PCF11: 
   inputs: CLP1 (regulates)
- CPSF1: 
   inputs: PCF11 (regulates)
- CPSF2: 
   inputs: PCF11 (regulates)
- CPSF3: 
   inputs: CLP1 (regulates)
- SYMPK: 
   inputs: FIP1L1 (regulates)
- CSTF2: 
   inputs: CSTF1 (regulates)
- CSTF3: 
   inputs: CSTF1 (regulates)
- CSTF2: 
   inputs: SYMPK (regulates)
- CSTF3: 
   inputs: SYMPK (regulates)
- CSTF2: 
   inputs: PCF11 (regulates)
- RBM8A: 
   inputs: UPF3 (regulates)
- UPF3: 
   inputs: UPF2 (regulates)
- UPF3: 
   inputs: UPF2 (regulates)
- UPF2: 
   inputs: UPF1 (regulates)
- GSPT: 
   inputs: ETF1 (regulates)
- UPF1: 
   inputs: GSPT (regulates)
- UPF1: 
   inputs: ETF1 (regulates)
- UPF1: 
   inputs: NCBP1 (regulates)
- PABPC: 
   inputs: GSPT (regulates)
- SMG1: 
   inputs: UPF1 (regulates)
- GSPT: 
   inputs: UPF2 (regulates)
- SMG5: 
   inputs: SMG7 (regulates)
- UPF1: 
   inputs: SMG7 (regulates)
- UPF1: 
   inputs: SMG5 (regulates)
- UPF1: 
   inputs: SMG6 (regulates)
- PPP2: 
   inputs: SMG1 (regulates)
- SMG7: 
   inputs: SMG1 (regulates)
- SMG5: 
   inputs: PPP2 (regulates)
- SMG6: 
   inputs: PPP2 (regulates)
- CPSF1: 
   inputs: PAPOL (regulates)
- PABPN1: 
   inputs: PAPOL (regulates)